Bindschadler2001_coupled_Ca_oscillators (BioModels BIOMD0000000058)

Organism: Rattus norvegicus
Publication: PMID 12779457
Annotated as: KEGG map04020, GO:0019722, GO:0048016

The model reproduces the same amplitude antiphase calcium oscillations of coupled cells depicted in Figure 5B of the publication. This model was successfully tested on Jarnac and MathSBML. The values of "h1" and "h2" are not given in the publication, but the antiphase oscillations are reproduced over a narrow range of values of h1, h2,c1,c2,D and p. The values of D and p are given, while the other values were plugged in, in order to simulate the time profiles shown in the Figure. The time t=0 in the figure may have been fixed after the system was allowed to settle, and hence does not correspond to the t=0 of the simulation.

Compartments: compartment (size 1) GO:0005829

Species
- Calcium ion Cell1: symbol c1; initial 0.3; CHEBI:29108; KEGG C00076
- Receptor fraction Cell1: symbol h1; initial 0.8; InterPro IPR000493
- Calcium ion Cell2: symbol c2; initial 0.1; CHEBI:29108; KEGG C00076
- Receptor fraction Cell2: symbol h2; initial 0.1; InterPro IPR000493

Reactions
1. IP3R mediated Ca release Cell1: (nothing) => Calcium ion Cell1
   modifier: Receptor fraction Cell1 (raises the rate)
   rate = compartment * kf * (p * h1 * Phi1_c1 / (Phi1_c1 * p + Phi_minus1_c1))^4
   with kf = 28, p = 0.2778
   GO:0005220, GO:0007204
2. ATPase pump mediated Ca efflux Cell1: Calcium ion Cell1 => (nothing)
   rate = compartment * Vp * c1^2 / (Kp^2 + c1^2)
   with Vp = 1.2, Kp = 0.18
   GO:0005388
3. IP3R independent Ca release Cell1: (nothing) => Calcium ion Cell1
   rate = compartment * Jleak
   with Jleak = 0.2
   GO:0007204, GO:0051209
4. Inactivated to Shut state transition Cell1: (nothing) => Receptor fraction Cell1
   rate = compartment * Phi3_c1 * (1 - h1)
   GO:0031586
5. Open to Inactivated state transition Cell1: Receptor fraction Cell1 => (nothing)
   rate = compartment * Phi1_c1 * Phi2_c1 * h1 * p / (Phi1_c1 * p + Phi_minus1_c1)
   with p = 0.2778
   GO:0031586
6. IP3R mediated Ca release Cell2: (nothing) => Calcium ion Cell2
   modifier: Receptor fraction Cell2 (raises the rate)
   rate = compartment * kf * (p * h2 * Phi1_c2 / (Phi1_c2 * p + Phi_minus1_c2))^4
   with kf = 28, p = 0.2778
   GO:0005220, GO:0007204
7. ATPase pump mediated Ca efflux Cell2: Calcium ion Cell2 => (nothing)
   rate = compartment * Vp * c2^2 / (Kp^2 + c2^2)
   with Vp = 1.2, Kp = 0.18
   GO:0005388
8. IP3R independent Ca release Cell2: (nothing) => Calcium ion Cell2
   rate = compartment * Jleak
   with Jleak = 0.2
   GO:0007204, GO:0051209
9. Inactivated to Shut state transition Cell2: (nothing) => Receptor fraction Cell2
   rate = compartment * Phi3_c2 * (1 - h2)
   GO:0031586
10. Open to Inactivated state transition Cell2: Receptor fraction Cell2 => (nothing)
   rate = compartment * Phi1_c2 * Phi2_c2 * h2 * p / (Phi1_c2 * p + Phi_minus1_c2)
   with p = 0.2778
   GO:0031586
11. Diffusion of Ca between cells: Calcium ion Cell2 => Calcium ion Cell1
   rate = compartment * D * (c2 - c1)
   with D = 0.01
   GO:0015085

Rules and equations
- Phi1_c1 = r2 * c1 / (R1 + c1)
- Phi_minus1_c1 = k1 / (R3 + c1)
- Phi2_c1 = (k2 + r4 * c1) / (R3 + c1)
- Phi3_c1 = k3 / (R5 + c1)
- Phi1_c2 = r2 * c2 / (R1 + c2)
- Phi_minus1_c2 = k1 / (R3 + c2)
- Phi2_c2 = (k2 + r4 * c2) / (R3 + c2)
- Phi3_c2 = k3 / (R5 + c2)

Parameters
r2 = 100; R1 = 6; k1 = 44; R3 = 50; k2 = 26.5; r4 = 20; k3 = 1.6; R5 = 1.6